Reaction catalysed:
- 16-methoxytabersonine + reduced [NADPH--hemoprotein reductase] + O2 = (3R)-1,2-didehydro-3-hydroxy-16-methoxy-2,3-dihydrotabersonine + oxidized [NADPH--hemoprotein reductase] + H2O + H(+)
- (-)-tabersonine + reduced [NADPH--hemoprotein reductase] + O2 = (3R)-1,2-didehydro-3-hydroxy-2,3-dihydrotabersonine + oxidized [NADPH--hemoprotein reductase] + H2O + H(+)
Rhea reactions: 16-methoxytabersonine + reduced [NADPH--hemoprotein reductase] + O2 = (3R)-1,2-didehydro-3-hydroxy-16-methoxy-2,3-dihydrotabersonine + oxidized [NADPH--hemoprotein reductase] + H2O + H(+) (RHEA:52480); (-)-tabersonine + reduced [NADPH--hemoprotein reductase] + O2 = (3R)-1,2-didehydro-3-hydroxy-2,3-dihydrotabersonine + oxidized [NADPH--hemoprotein reductase] + H2O + H(+) (RHEA:55024)
Cofactors recorded on its proteins: heme (1)
Pathways recorded on its proteins:
- Alkaloid biosynthesis; vindoline biosynthesis (1)

Swiss-Prot proteins (1 in 1 organisms):
- Catharanthus roseus (Madagascar periwinkle) (Vinca rosea): CYP71D1V2 (I1TEM1)

This is EC 1.14.14.50, tabersonine 3-oxygenase.
Other names: CYP71D1V2; T3O
Class: Oxidoreductases (EC 1.-.-.-) > Acting on paired donors, with incorporation or reduction of molecular oxygen. The oxygen incorporated need not be derived from O2 (EC 1.14.-.-) > With reduced flavin or flavoprotein as one donor, and incorporation of one atom of oxygen (EC 1.14.14.-)
Comments:
- This cytochrome P450 enzyme acts on 16-methoxytabersonine, leading to biosynthesis of vindoline in the plant Catharanthus roseus (Madagascar periwinkle).
- It can also act on tabersonine, resulting in the production of small amounts of vindorosine.
- The products are unstable and, in the absence of EC 1.1.99.41 will convert into 3-epoxylated compounds.
